Viomycin Action Pathway (PW128375)

Organism: Homo sapiens
Category: Drug Action

Summary:
Viomycin is an antibiotic used to treat Mycobacterium tuberculosis and binds to the ribosome displacing structures leading to inhibition of protein synthesis. It binds to the interface between helix 44 of the small ribosomal subunit and helix 69 of the large ribosomal subunit which stops tRNA from binding to the A site and the addition of amino acids to a polypeptide chain.

Compounds and other labels in the diagram:
Amino acids; Bacterial Ribosome; Inhibition; Protein; Ribosome

References:
PMID 26755601, PMID 20886842, PMID 32341159